CDH2 (cadherin 2, type 1, N-cadherin (neuronal))
Signalling relations curated in SPIKE. Organism: Homo sapiens.

Upstream: SOX2 activates (+) CDH2 by transcription regulation. In the ppr [Smith 2009, PMID 19666824]
Upstream: PAX6 activates (+) CDH2 by transcription regulation [Smith 2009, PMID 19666824]
Interacts with: CTNND2 (IP) [PMID 9971746]; CTNNB1 [PMID 12604612, 17057644]; CTNNA1 [PMID 12604612]; PTPN22 [PMID 19167335]; PTPRB [PMID 19167335]; PTPRC [PMID 19167335]; PTPN12 [PMID 19167335]; PTPN6 [PMID 19167335]; PTPN1 [PMID 9786960]; PTPRG [PMID 19167335]; PTPRJ [PMID 19167335]; PTPRU [PMID 19167335]; PTPRQ [PMID 19167335]